Caption: The Wzx/Wzy-dependent pathway of HePSs. A: β-Galactosidase and Glucokinase; B: Galactose mutarotase; C: α-Phosphoglucomutase; D: Glucose-6-phosphate isomerase; E: 1-phosphofructokinase; F: Phosphomannomutase and Mannose 1-phosphateguanylystransferase; G: Glucosamine-6-phosphate deaminase; H: Mannose-6-phosphate isomerase; I: α-Galactokinase; J: Glucose-1-phosphate thymidylyltransferase; K: Phosphomannomutase; L: Phosphoglucosamine mutase; M: UDP-N-acetylglucosamine pyrophosphorylase; N: Mannose 1-phosphateguanylystransferase; O: dTDP-glucose 4,6-dehydratase; P: UTP-glucose-1-phosphate uridylyltransferase; Q: UDP-glucose–hexose-1-phosphate uridylyltransferase; R: UDP-glucose 4-epimerase; S: dTDP-4-dehydrorhamnose 3,5-epimerase; T: GDP-mannose-4,6-dehydratase; U: UDP-glucose 4-epimerase; V: dTDP-4-dehydrorhamnose reductase
Paper: Reuterin, Phenyllactic Acid, and Exopolysaccharides as Main Antifungal Molecules Produced by Lactic Acid Bacteria: A Scoping Review. Andrea Ponzio, et al. Foods. 2024 Mar;13(5). PMC10930965, F6
Pathway figure: Wzx/Wzy-dependent pathway of HePSs
